Tretinoin (part 14 of 15)
Homo sapiens, Comparative Toxicogenomics Database, MeSH D014212

- Ro 41-5253 inhibits the reaction [[[Tretinoin results in decreased L-glutamate transmembrane transport] which results in decreased export of Amino Acids] which results in decreased abundance of Amino Acids], in Induced Pluripotent Stem Cells, Extracellular Fluid (PMID 28746836)
- Tretinoin results in decreased L-glutamate transmembrane transport, in Induced Pluripotent Stem Cells, Cells, Cultured (PMID 28746836)
- [Tretinoin results in decreased L-glutamate transmembrane transport] which results in decreased export of Amino Acids, in Induced Pluripotent Stem Cells, Cells, Cultured (PMID 28746836)
- [[Tretinoin results in decreased L-glutamate transmembrane transport] which results in decreased export of Amino Acids] which results in decreased abundance of Amino Acids, in Induced Pluripotent Stem Cells, Extracellular Fluid (PMID 28746836)
- [Chir 99021 co-treated with BMP4 protein co-treated with FGF10 protein co-treated with FGF7 protein co-treated with Tretinoin] results in increased lung alveolus development, in Pharynx, Endoderm, Pluripotent Stem Cells (PMID 35267148)
- [Chir 99021 co-treated with mirdametinib co-treated with Tretinoin co-treated with NOG protein co-treated with FGF7 protein co-treated with BMP7 protein] results in increased lung epithelium development, in Endoderm, Cells, Cultured (PMID 29143419)
- [Tretinoin co-treated with Paclitaxel] results in increased MAPK cascade, in Neuroglia, Cell Line, Tumor (PMID 18098270)
- Tretinoin promotes the reaction [CPG-oligonucleotide results in increased MAPK cascade], in B-Lymphocytes (PMID 17209053)
- Tretinoin results in increased MAPK cascade, in Mesangial Cells, Cells, Cultured (PMID 15912649)
- [alpha-Tocopherol co-treated with Tretinoin] results in increased membrane lipid catabolic process, in Myeloid Cells, Tumor Cells, Cultured (PMID 17874176)
- Tretinoin results in increased monocyte differentiation, in Blood Cells, Cells, Cultured (PMID 10023688)
- Tretinoin results in increased myeloid cell differentiation, in HL-60 Cells (PMID 24819975)
- Tretinoin results in increased myeloid cell differentiation, in Blood, Cell Line, Tumor (PMID 24819975)
- Tretinoin results in increased negative regulation of ATP biosynthetic process, in Induced Pluripotent Stem Cells, Cell Line (PMID 33147516)
- Arsenic Trioxide promotes the reaction [Tretinoin results in increased negative regulation of cell growth], in HL-60 Cells (PMID 20615082)
- Tretinoin results in increased negative regulation of cell growth, in HL-60 Cells (PMID 20615082)
- Tretinoin results in increased negative regulation of cell population proliferation, in Induced Pluripotent Stem Cells, Cell Line, Embryoid Bodies (PMID 34742744)
- [Tretinoin results in increased positive regulation of neutrophil differentiation] inhibits the reaction [Hemin results in increased negative regulation of cell population proliferation], in HL-60 Cells (PMID 31356851)
- [sodium arsenite co-treated with Tretinoin] results in increased negative regulation of cellular metabolic process, in Bone Marrow, Epithelial Cells, Cell Line, Tumor (PMID 39571964)
- [sodium arsenite co-treated with Tretinoin] results in increased negative regulation of cellular respiration, in Bone Marrow, Epithelial Cells, Cell Line, Tumor (PMID 39571964)
- [[Tretinoin results in increased positive regulation of response to drug] which results in increased susceptibility to 4-Aminopyridine] which results in increased negative regulation of membrane repolarization during atrial cardiac muscle cell action potential, in Induced Pluripotent Stem Cells, Myocytes, Cardiac (PMID 30416051)
- Tretinoin results in increased negative regulation of mitotic cell cycle, in HL-60 Cells (PMID 20615082)
- Tretinoin results in increased negative regulation of mitotic cell cycle, in Breast, Cell Line, Tumor (PMID 23830798)
- Fenofibrate promotes the reaction [[Tretinoin co-treated with Arsenic Trioxide] results in increased negative regulation of organ growth], in Spleen (PMID 32929351)
- [Tretinoin co-treated with Arsenic Trioxide] results in increased negative regulation of organ growth, in Spleen (PMID 32929351)
- Tretinoin results in increased neurogenesis, in Neurons, Cell Line, Tumor (PMID 31945389)
- [Tretinoin co-treated with BDNF protein] results in increased neuron development, in Cell Line, Tumor, Neurons (PMID 39275926)
- [[Tretinoin co-treated with BDNF protein] results in increased neuron development] which results in decreased expression of AKT1 protein, in Cell Line, Tumor, Neurons (PMID 39275926)
- [[Tretinoin co-treated with BDNF protein] results in increased neuron development] which results in decreased expression of CTNNB1 protein, in Cell Line, Tumor, Neurons (PMID 39275926)
- [[Tretinoin co-treated with BDNF protein] results in increased neuron development] which results in decreased expression of PPP1CA protein, in Cell Line, Tumor, Neurons (PMID 39275926)
- [[Tretinoin co-treated with BDNF protein] results in increased neuron development] which results in decreased expression of WNT5A protein, in Cell Line, Tumor, Neurons (PMID 39275926)
- [[Tretinoin co-treated with BDNF protein] results in increased neuron development] which results in increased abundance of Glutathione, in Cell Line, Tumor, Neurons (PMID 39275926)
- [[Tretinoin co-treated with BDNF protein] results in increased neuron development] which results in increased abundance of Malondialdehyde, in Cell Line, Tumor, Neurons (PMID 39275926)
- [[Tretinoin co-treated with BDNF protein] results in increased neuron development] which results in increased expression of GSK3B protein, in Cell Line, Tumor, Neurons (PMID 39275926)
- [[Tretinoin co-treated with BDNF protein] results in increased neuron development] which results in increased expression of MAPT protein, in Cell Line, Tumor, Neurons (PMID 39275926)
- [[Tretinoin co-treated with BDNF protein] results in increased neuron development] which results in increased protein oxidation, in Cell Line, Tumor, Neurons (PMID 39275926)
- [[Tretinoin co-treated with BDNF protein] results in increased neuron development] which results in increased reactive oxygen species metabolic process, in Cell Line, Tumor, Neurons (PMID 39275926)
- Tretinoin results in increased neuron development, in Neural Stem Cells, Cell Line, Tumor (PMID 25982963)
- 1-Methyl-4-phenylpyridinium inhibits the reaction [Tretinoin results in increased neuron differentiation], in Neurons, Cell Line, Tumor (PMID 20946892)
- 6,7-dihydroxyflavone inhibits the reaction [ERCC6 protein affects the reaction [Tretinoin results in increased neuron differentiation]], in Neurons, Cell Line, Tumor (PMID 26972010)
- 8-phenyl-6a,7,8,9,9a,10-hexahydro-6H-isoindolo(5,6-g)quinoxaline-7,9-dione inhibits the reaction [1-Methyl-4-phenylpyridinium inhibits the reaction [Tretinoin results in increased neuron differentiation]], in Neurons, Cell Line, Tumor (PMID 20946892)
- Amitriptyline inhibits the reaction [ERCC6 protein affects the reaction [Tretinoin results in increased neuron differentiation]], in Neurons, Cell Line, Tumor (PMID 26972010)
- [Amitriptyline inhibits the reaction [ERCC6 protein affects the reaction [Tretinoin results in increased neuron differentiation]]] which results in increased phosphorylation of NTRK2 protein, in Neurons, Cell Line, Tumor (PMID 26972010)
- [BDNF protein co-treated with Tretinoin] results in increased neuron differentiation, in Neurons, Cell Line, Tumor (PMID 31953414)
- BDNF protein inhibits the reaction [ERCC6 protein affects the reaction [Tretinoin results in increased neuron differentiation]], in Neurons, Cell Line, Tumor (PMID 26972010)
- EEF1A2 protein affects the reaction [[Tretinoin results in increased neuron differentiation] which results in increased neuron projection], in Neurons, Cell Line, Tumor (PMID 35594436)
- ERCC6 protein affects the reaction [Tretinoin results in increased neuron differentiation], in Neurons, Cell Line, Tumor (PMID 26972010)
- IL2 protein affects the reaction [ERCC6 protein affects the reaction [Tretinoin results in increased neuron differentiation]], in Neurons, Cell Line, Tumor (PMID 26972010)
- novichok inhibits the reaction [[Tretinoin results in increased neuron differentiation] which results in increased activity of ACHE protein], in Neurons, Cell Line, Tumor (PMID 37221426)
- Sarin inhibits the reaction [[Tretinoin results in increased neuron differentiation] which results in increased activity of ACHE protein], in Neurons, Cell Line, Tumor (PMID 37221426)
- SYT9 protein affects the reaction [Tretinoin results in increased neuron differentiation], in Neurons, Cell Line, Tumor (PMID 26972010)
- SYT9 protein inhibits the reaction [ERCC6 protein affects the reaction [Tretinoin results in increased neuron differentiation]], in Neurons, Cell Line, Tumor (PMID 26972010)
- [Tretinoin co-treated with Tetradecanoylphorbol Acetate] results in increased neuron differentiation, in Neurons, Cell Line, Tumor (PMID 24101030)
- Tretinoin results in increased neuron differentiation, in Embryo, Mammalian, Testis, Cell Line, Tumor (PMID 25614230)
- Tretinoin results in increased neuron differentiation, in Neurons, Cell Line, Tumor (PMID 18094921, 20946892, 26210580)
- Tretinoin results in increased neuron differentiation, in Embryonal Carcinoma Stem Cells, Cell Line, Tumor (PMID 25566775)
- [Tretinoin results in increased neuron differentiation] which affects the expression of MAP2 protein, in Neurons, Cell Line, Tumor (PMID 35594436)
- [Tretinoin results in increased neuron differentiation] which results in decreased expression of NES protein, in Neurons, Cell Line, Tumor (PMID 34519134)
- [Tretinoin results in increased neuron differentiation] which results in decreased susceptibility to 1-Methyl-4-phenylpyridinium, in Neurons, Cell Line, Tumor (PMID 18094921)
- [Tretinoin results in increased neuron differentiation] which results in decreased susceptibility to Sodium Selenite, in Neurons, Cell Line, Tumor (PMID 29408665)
- [Tretinoin results in increased neuron differentiation] which results in increased expression of ACHE mRNA, in Neurons, Cell Line, Tumor (PMID 37221426)
- [Tretinoin results in increased neuron differentiation] which results in increased expression of and results in increased activity of ACHE protein, in Neurons, Cell Line, Tumor (PMID 37221426)
- [Tretinoin results in increased neuron differentiation] which results in increased expression of EEF1A2 protein, in Neurons, Cell Line, Tumor (PMID 37051183)
- [Tretinoin results in increased neuron differentiation] which results in increased expression of IGF1R protein, in Neurons, Cell Line, Tumor (PMID 37853848)
- [Tretinoin results in increased neuron differentiation] which results in increased expression of MAP2 protein, in Neurons, Cell Line, Tumor (PMID 37221426)
- [Tretinoin results in increased neuron differentiation] which results in increased expression of MAPT protein, in Neurons, Cell Line, Tumor (PMID 37221426)
- [Tretinoin results in increased neuron differentiation] which results in increased expression of RBFOX3 protein, in Neurons, Cell Line, Tumor (PMID 31521693, 34519134)
- [Tretinoin results in increased neuron differentiation] which results in increased expression of SYT1 protein, in Neurons, Cell Line, Tumor (PMID 31521693)
- [Tretinoin results in increased neuron differentiation] which results in increased expression of TH protein, in Neurons, Cell Line, Tumor (PMID 35594436, 37051183)
- [Tretinoin results in increased neuron differentiation] which results in increased expression of TUBB3 protein, in Neurons, Cell Line, Tumor (PMID 37221426)
- [Tretinoin results in increased neuron differentiation] which results in increased expression of UCHL1 protein, in Neurons, Cell Line, Tumor (PMID 35007524)
- [Tretinoin results in increased neuron differentiation] which results in increased neuron projection, in Neurons, Cell Line, Tumor (PMID 35007524, 35594436)
- [Tretinoin results in increased neuron differentiation] which results in increased neuron projection development, in Neurons, Cell Line, Tumor (PMID 34029635)
- [Tretinoin results in increased neuron differentiation] which results in increased neuron projection extension, in Neurons, Cell Line, Tumor (PMID 37051183)
- VX-agent inhibits the reaction [[Tretinoin results in increased neuron differentiation] which results in increased activity of ACHE protein], in Neurons, Cell Line, Tumor (PMID 37221426)
- Tretinoin results in increased neuron projection, in Neurons, Cell Line, Tumor (PMID 31945389)
- Tretinoin results in decreased neuron projection arborization, in Neural Stem Cells, Cell Line (PMID 36805303)
- Tretinoin results in increased neuron projection development, in Neurons, Cell Line, Tumor (PMID 11027660, 31843630, 35300571)
- geldanamycin inhibits the reaction [Tretinoin results in increased neuron projection extension], in Cell Line, Tumor (PMID 19138859)
- mipafox inhibits the reaction [Tretinoin results in increased neuron projection extension], in Neural Stem Cells, Cell Line, Tumor (PMID 27939611)
- Novobiocin inhibits the reaction [Tretinoin results in increased neuron projection extension], in Cell Line, Tumor (PMID 19138859)
- Paraoxon inhibits the reaction [Tretinoin results in increased neuron projection extension], in Neural Stem Cells, Cell Line, Tumor (PMID 27939611)
- Tretinoin results in increased neuron projection extension, in Cell Line, Tumor (PMID 19138859)
- Tretinoin results in increased neuron projection extension, in Neural Stem Cells, Cell Line, Tumor (PMID 27939611)
- Trichlorfon inhibits the reaction [Tretinoin results in increased neuron projection extension], in Neural Stem Cells, Cell Line, Tumor (PMID 27939611)
- ATG5 protein affects the reaction [Tretinoin results in increased neutrophil differentiation], in HL-60 Cells (PMID 29743969)
- ATG5 protein affects the reaction [Tretinoin results in increased neutrophil differentiation], in Blood, Cell Line, Tumor (PMID 29743969)
- Everolimus promotes the reaction [Tretinoin results in increased neutrophil differentiation], in HL-60 Cells (PMID 29743969)
- Lithium Chloride promotes the reaction [Tretinoin results in increased neutrophil differentiation], in HL-60 Cells (PMID 29743969)
- Tretinoin results in increased neutrophil differentiation, in HL-60 Cells (PMID 29743969)
- Tretinoin results in increased neutrophil differentiation, in Blood, Cell Line, Tumor (PMID 29743969)
- Tretinoin results in decreased ornithine catabolic process, in Induced Pluripotent Stem Cells, Cells, Cultured (PMID 28746836)
- [BDNF protein co-treated with Tretinoin] results in increased positive regulation of amyloid-beta formation, in Bone Marrow, Cell Line, Tumor (PMID 37989595)
- Coconut Oil inhibits the reaction [[BDNF protein co-treated with Tretinoin] results in increased positive regulation of amyloid-beta formation], in Bone Marrow, Cell Line, Tumor (PMID 37989595)
- CYP26A1 protein inhibits the reaction [Tretinoin promotes the reaction [Cisplatin results in increased positive regulation of apoptotic process]], in HeLa Cells (PMID 15703382)
- CYP26A1 protein inhibits the reaction [Tretinoin promotes the reaction [Etoposide results in increased positive regulation of apoptotic process]], in HeLa Cells (PMID 15703382)
- CYP26A1 protein inhibits the reaction [Tretinoin promotes the reaction [FAS protein results in increased positive regulation of apoptotic process]], in HeLa Cells (PMID 15703382)
- CYP26A1 protein inhibits the reaction [Tretinoin promotes the reaction [FAS protein results in increased positive regulation of apoptotic process]], in Lung, Cell Line, Tumor (PMID 15703382)
- CYP26A1 protein inhibits the reaction [Tretinoin promotes the reaction [Hydrogen Peroxide results in increased positive regulation of apoptotic process]], in HeLa Cells (PMID 15703382)
- CYP26A1 protein inhibits the reaction [Tretinoin promotes the reaction [TNF protein results in increased positive regulation of apoptotic process]], in HeLa Cells (PMID 15703382)
- CYP26A1 protein inhibits the reaction [Tretinoin promotes the reaction [TNF protein results in increased positive regulation of apoptotic process]], in Lung, Cell Line, Tumor (PMID 15703382)
- CYP26A1 protein inhibits the reaction [Tretinoin promotes the reaction [TNFSF10 protein results in increased positive regulation of apoptotic process]], in HeLa Cells (PMID 15703382)
- CYP26A1 protein inhibits the reaction [Tretinoin promotes the reaction [TNFSF10 protein results in increased positive regulation of apoptotic process]], in MCF-7 Cells (PMID 15703382)
- CYP26A1 protein inhibits the reaction [Tretinoin promotes the reaction [TNFSF10 protein results in increased positive regulation of apoptotic process]], in Lung, Cell Line, Tumor (PMID 15703382)
- CYP26A1 protein inhibits the reaction [Tretinoin promotes the reaction [TNFSF10 protein results in increased positive regulation of apoptotic process]], in Hepatocytes, Cell Line, Tumor (PMID 15703382)
- CYP26A1 protein inhibits the reaction [[Tretinoin results in increased positive regulation of cellular response to heat] which results in increased positive regulation of apoptotic process], in HeLa Cells (PMID 15703382)
- Ketoconazole inhibits the reaction [CYP26A1 protein inhibits the reaction [Tretinoin promotes the reaction [FAS protein results in increased positive regulation of apoptotic process]]], in HeLa Cells (PMID 15703382)
- Ketoconazole inhibits the reaction [CYP26A1 protein inhibits the reaction [Tretinoin promotes the reaction [FAS protein results in increased positive regulation of apoptotic process]]], in Lung, Cell Line, Tumor (PMID 15703382)
- Ketoconazole inhibits the reaction [CYP26A1 protein inhibits the reaction [Tretinoin promotes the reaction [TNF protein results in increased positive regulation of apoptotic process]]], in HeLa Cells (PMID 15703382)
- Ketoconazole inhibits the reaction [CYP26A1 protein inhibits the reaction [Tretinoin promotes the reaction [TNF protein results in increased positive regulation of apoptotic process]]], in Lung, Cell Line, Tumor (PMID 15703382)
- Ketoconazole inhibits the reaction [CYP26A1 protein inhibits the reaction [Tretinoin promotes the reaction [TNFSF10 protein results in increased positive regulation of apoptotic process]]], in HeLa Cells (PMID 15703382)
- Ketoconazole inhibits the reaction [CYP26A1 protein inhibits the reaction [Tretinoin promotes the reaction [TNFSF10 protein results in increased positive regulation of apoptotic process]]], in Lung, Cell Line, Tumor (PMID 15703382)
- Tretinoin promotes the reaction [Cisplatin results in increased positive regulation of apoptotic process], in HeLa Cells (PMID 15703382)
- Tretinoin promotes the reaction [Etoposide results in increased positive regulation of apoptotic process], in HeLa Cells (PMID 15703382)
- Tretinoin promotes the reaction [FAS protein results in increased positive regulation of apoptotic process], in HeLa Cells (PMID 15703382)
- Tretinoin promotes the reaction [FAS protein results in increased positive regulation of apoptotic process], in Lung, Cell Line, Tumor (PMID 15703382)
- Tretinoin promotes the reaction [Hydrogen Peroxide results in increased positive regulation of apoptotic process], in HeLa Cells (PMID 15703382)
- Tretinoin promotes the reaction [TNF protein results in increased positive regulation of apoptotic process], in HeLa Cells (PMID 15703382)
- Tretinoin promotes the reaction [TNF protein results in increased positive regulation of apoptotic process], in Lung, Cell Line, Tumor (PMID 15703382)
- Tretinoin promotes the reaction [TNFSF10 protein results in increased positive regulation of apoptotic process], in HeLa Cells (PMID 15703382)
- Tretinoin promotes the reaction [TNFSF10 protein results in increased positive regulation of apoptotic process], in MCF-7 Cells (PMID 15703382)
- Tretinoin promotes the reaction [TNFSF10 protein results in increased positive regulation of apoptotic process], in Lung, Cell Line, Tumor (PMID 15703382)
- Tretinoin promotes the reaction [TNFSF10 protein results in increased positive regulation of apoptotic process], in Hepatocytes, Cell Line, Tumor (PMID 15703382)
- Tretinoin results in increased positive regulation of apoptotic process, in Induced Pluripotent Stem Cells, Cell Line, Embryoid Bodies (PMID 34742744)
- [Tretinoin results in increased positive regulation of cellular response to heat] which results in increased positive regulation of apoptotic process, in HeLa Cells (PMID 15703382)
- [Tretinoin results in increased positive regulation of neutrophil differentiation] inhibits the reaction [Hemin results in increased positive regulation of apoptotic process], in HL-60 Cells (PMID 31356851)
- Tretinoin results in increased positive regulation of autophagosome assembly, in Myeloid Progenitor Cells, Cell Line, Tumor (PMID 28130038)
- Tretinoin results in increased positive regulation of autophagy, in Myeloid Progenitor Cells, Cell Line, Tumor (PMID 28130038)
- [Chir 99021 co-treated with BMP4 protein co-treated with FGF10 protein co-treated with FGF7 protein co-treated with Tretinoin] results in increased positive regulation of branching involved in lung morphogenesis, in Pharynx, Endoderm, Pluripotent Stem Cells (PMID 35267148)
- Cladribine promotes the reaction [Tretinoin results in increased positive regulation of cell death], in MCF-7 Cells (PMID 21801466)
- Decitabine promotes the reaction [Tretinoin results in increased positive regulation of cell death], in MCF-7 Cells (PMID 21801466)
- fludarabine promotes the reaction [Tretinoin results in increased positive regulation of cell death], in MCF-7 Cells (PMID 21801466)
- RARA gene mutant form inhibits the reaction [Tretinoin promotes the reaction [Arsenic Trioxide results in increased positive regulation of cell death]], in Myeloid Progenitor Cells, Cell Line, Tumor (PMID 25003661)
- Ro 41-5253 inhibits the reaction [Tretinoin promotes the reaction [Arsenic Trioxide results in increased positive regulation of cell death]], in Myeloid Progenitor Cells, Cell Line, Tumor (PMID 25003661)
- Tretinoin promotes the reaction [Arsenic Trioxide results in increased positive regulation of cell death], in Myeloid Progenitor Cells, Cell Line, Tumor (PMID 25003661)
- Tretinoin promotes the reaction [Cladribine results in increased positive regulation of cell death], in MCF-7 Cells (PMID 21801466)
- Tretinoin promotes the reaction [Decitabine results in increased positive regulation of cell death], in MCF-7 Cells (PMID 21801466)
- Tretinoin promotes the reaction [fludarabine results in increased positive regulation of cell death], in MCF-7 Cells (PMID 21801466)
- Tretinoin results in increased positive regulation of cell death, in MCF-7 Cells (PMID 21801466)
- Arsenic Trioxide promotes the reaction [Tretinoin results in increased positive regulation of cell differentiation], in HL-60 Cells (PMID 20615082)
- Tretinoin promotes the reaction [GSK2879552 results in increased positive regulation of cell differentiation], in Cell Line, Tumor (PMID 30514804)
- Tretinoin results in increased positive regulation of cell differentiation, in Cell Line, Tumor (PMID 22391160, 22967415, 23864846)
- Tretinoin results in increased positive regulation of cell differentiation, in HL-60 Cells (PMID 20615082)
- Tretinoin results in increased positive regulation of cell differentiation, in Multipotent Stem Cells (PMID 9111512)
- [Tretinoin results in increased positive regulation of cell differentiation] which results in decreased expression of TNFRSF8 protein, in Multipotent Stem Cells (PMID 9111512)
- Tretinoin results in decreased positive regulation of cell population proliferation, in Pancreas, Cell Line, Tumor (PMID 10225456)
- Tretinoin results in decreased positive regulation of cell population proliferation, in Myeloid Progenitor Cells, Cell Line, Tumor (PMID 28053092)
- CYP26A1 protein inhibits the reaction [Tretinoin results in increased positive regulation of cellular response to heat], in HeLa Cells (PMID 15703382)
- Tretinoin results in increased positive regulation of cellular response to heat, in HeLa Cells (PMID 15703382)
- [Tretinoin results in increased positive regulation of neutrophil differentiation] inhibits the reaction [[N-methyl-4-aminoantipyrine results in increased susceptibility to Hemin] which results in increased positive regulation of cytolysis], in HL-60 Cells (PMID 31356851)
- [Tretinoin results in increased positive regulation of neutrophil differentiation] inhibits the reaction [zinc protoporphyrin promotes the reaction [[N-methyl-4-aminoantipyrine results in increased susceptibility to Hemin] which results in increased positive regulation of cytolysis]], in HL-60 Cells (PMID 31356851)
- [Tretinoin results in increased positive regulation of neutrophil differentiation] inhibits the reaction [[zinc protoporphyrin results in increased susceptibility to Hemin] which results in increased positive regulation of cytolysis], in HL-60 Cells (PMID 31356851)
- [[[Tretinoin results in increased positive regulation of neutrophil differentiation] which affects the susceptibility to diphenyleneiodonium] which results in increased susceptibility to Hemin] which results in increased positive regulation of cytolysis, in HL-60 Cells (PMID 31356851)
- Tretinoin inhibits the reaction [[[PDGFB protein binds to PDGFB protein] which co-treated with INS protein] results in increased positive regulation of DNA biosynthetic process], in Coronary Vessels, Muscle, Smooth, Vascular, Cells, Cultured (PMID 11348869)
- [Tretinoin results in increased activity of [RARG protein binds to RXRA protein]] which results in increased positive regulation of DNA-templated transcription, in COS Cells (PMID 30639747)
- [Tretinoin results in increased activity of RARG protein] which results in increased positive regulation of DNA-templated transcription, in COS Cells (PMID 30639747)
- [Tretinoin results in increased activity of RXRA protein] which results in increased positive regulation of DNA-templated transcription, in COS Cells (PMID 30639747)
- [BDNF protein co-treated with Tretinoin co-treated with Aluminum Hydroxide] results in increased positive regulation of dopamine secretion, in Bone Marrow, Cell Line, Tumor (PMID 37989595)
- [BDNF protein co-treated with Tretinoin] results in increased positive regulation of dopamine secretion, in Bone Marrow, Cell Line, Tumor (PMID 37989595)
- Coconut Oil inhibits the reaction [[BDNF protein co-treated with Tretinoin co-treated with Aluminum Hydroxide] results in increased positive regulation of dopamine secretion], in Bone Marrow, Cell Line, Tumor (PMID 37989595)
- Coconut Oil inhibits the reaction [[BDNF protein co-treated with Tretinoin] results in increased positive regulation of dopamine secretion], in Bone Marrow, Cell Line, Tumor (PMID 37989595)
- Tretinoin results in increased positive regulation of epithelial cell differentiation, in Pluripotent Stem Cells (PMID 23527294)
- 2-(2-amino-3-methoxyphenyl)-4H-1-benzopyran-4-one inhibits the reaction [Tretinoin results in increased positive regulation of ERK1 and ERK2 cascade], in Hepatocytes, Cell Line, Tumor (PMID 30709899)
- Tretinoin results in increased positive regulation of ERK1 and ERK2 cascade, in Hepatocytes, Cell Line, Tumor (PMID 30709899)
- Tretinoin results in increased positive regulation of ERK1 and ERK2 cascade, in Hepatocytes, Cells, Cultured (PMID 30709899)
- CYP26A1 protein inhibits the reaction [Tretinoin results in decreased positive regulation of G1/S transition of mitotic cell cycle], in HeLa Cells (PMID 15703382)
- Tretinoin inhibits the reaction [[[PDGFB protein binds to PDGFB protein] which co-treated with INS protein] results in increased positive regulation of G1/S transition of mitotic cell cycle], in Coronary Vessels, Muscle, Smooth, Vascular, Cells, Cultured (PMID 11348869)
- Tretinoin results in decreased positive regulation of G1/S transition of mitotic cell cycle, in HeLa Cells (PMID 15703382)
- Tretinoin results in decreased positive regulation of G1/S transition of mitotic cell cycle, in Myeloid Progenitor Cells, Cell Line, Tumor (PMID 28130038)
